# Sanguirubine
KEGG compound C12230

[Properties]
  Formula: C22H20NO5
  Exact mass: 378.1341
  Mol weight: 378.3979

[Cross-references]
  PubChem: 14375
  ChEBI: 32118
  NIKKAJI: J11.094I
